Candidate Homo sapiens genes, from OCR of the figure and alias matching: VDR, LAMP2, LAMP1, MTOR, ULK1, ATG13, ULK2, ATG7, ATG3, ATG14
Candidate Mus musculus genes, from OCR of the figure and alias matching: Tcd4, Vdr, Lamp2, Lamp1, Rab7, Mtor, Ulk1, Atg13, Ulk2, Atg7, Atg3, Atg14

Caption: Different steps of the autophagic pathway targeted by autophagy-modulating drugs. A schematic view of the different cell types populating the skin. Vertebrate skin is comprised of two major compartments: the epidermis and the dermis. The superficial part of the epidermis, known as the stratum corneum, is composed of dead keratinocytes and acts as a barrier. The epidermis is composed mainly of keratinocytes with few melanocytes. The major immune cells in this compartment include Langerhans cells (LCs) and CD8 T-cells. The dermis is composed of fibroblasts, NK cells, T-cells (CD4 αβ, and γδ), B cells, dermal dendritic cells, macrophages, mast cells, and neutrophils (non-exhaustive list). The knowledge of skin cell autophagy is mainly based in studies with dermal macrophages. Briefly, (1) autophagy is inhibited by mTOR and activated by AMPK. mTOR is inhibited by the autophagy-initiation signals as metabolic stress, ROS, infection and drugs, and leads to the activation of AMPK. After AMPK activation, the ULK1 complex (ATG13, ULK1/2, FIP200) initiates the phagophore formation (2), involving the targets (pathogens, dead cells, cellular components and organelles, protein aggregates), which in turn activates the Class III PI3K complex (Beclin 1, VPS34, VPS15, ATG14) (3). This complex completes the autophagosome maturation and elongation by forming PI3P in the omegasome membrane and recruiting downstream ubiquitin-like conjugation systems that convert LC3-I to LC3-II (4). Fully formed autophagosomes then fuse with lysosomes (autolysosomes), degrade the sequestered cargo via lysosomal hydrolases and recycle macromolecule components (5). Several drugs can interfere with the autophagic pathway by inhibiting or activating different parts of the process (see also ). Drugs as rapamycin, resveratrol and nitazoxanide, that inhibit mTOR, or carbamazepine, metformin and pyrazinamide, that activate AMPK, induce autophagy. Bedaquiline, ambroxol and linezolid increase the formation of autophagosomes. Loperamide and valproic acid increase the colocalization of LC3-decorated autophagosomes with M. tuberculosis. Ibrutinib and isoniazid facilitate the fusion of phagosome and lysosome. Vitamin D3 (1,25D3) induces the expression of antimicrobial peptides as cathelicidin and upregulates the expression of Beclin 1 and ATG5, that are pivotal for the autophagosome formation. On the other hand, azithromycin was demonstrated to inhibit the acidification of the autolysosome impairing M. abscessus degradation.
Paper: Autophagy as a Target for Drug Development Of Skin Infection Caused by Mycobacteria. Tamiris Lameira Bittencourt, et al. Front Immunol. 2021;12:674241. PMC8185338, F1
Pathway figure: Autophagy as a Target for Drug Development Of Skin Infection Caused by Mycobacteria
